Diglucosyl-1,2 dianteisopentadecanoylglycerol (cpd15735) in ModelSEED biochemistry

formula C45H84O15, charge 0, mass 864.0

Formed in:
- UDP-glucose + Monoglucosyl-1,2 dianteisopentadecanoylglycerol <=> UDP + H+ + Diglucosyl-1,2 dianteisopentadecanoylglycerol (rxn10278)
Consumed in:
- 0.01816 phosphatidylethanolamine ditetradecanoyl + 0.07327 phosphatidylethanolamine dihexadecanoyl + 0.02483 phosphatidylethanolamine dioctadecanoyl + 0.005699 Phosphatidylglycerol ditetradecanoyl + 0.02308 Phosphatidylglycerol dihexadecanoyl + 0.007846 Phosphatidylglycerol dioctadecanoyl + 0.05369 Diisoheptadecanoylphosphatidylethanolamine + 0.1262 Dianteisoheptadecanoylphosphatidylethanolamine + 0.008684 Diisotetradecanoylphosphatidylethanolamine + 0.1459 Diisopentadecanoylphosphatidylethanolamine + 0.2473 Dianteisopentadecanoylphosphatidylethanolamine + 0.0341 Diisohexadecanoylphosphatidylethanolamine + 0.008709 Triglucosyl-1,2 dipalmitoylglycerol + 0.002095 Triglucosyl-1,2 dimyristoylglycerol + 0.003029 Triglucosyl-1,2 distearoylglycerol + 0.006468 Triglucosyl-1,2 diisoheptadecanoylglycerol + 0.0152 Triglucosyl-1,2 dianteisoheptadecanoylglycerol + 0.001002 Triglucosyl-1,2 diisotetradecanoylglycerol + 0.0171 Triglucosyl-1,2 diisopentadecanoylglycerol + 0.02897 Triglucosyl-1,2 dianteisopentadecanoylglycerol + 0.004053 Triglucosyl-1,2 diisohexadecanoylglycerol + 0.01694 Diisoheptadecanoylphosphatidylglycerol + 0.03982 Dianteisoheptadecanoylphosphatidylglycerol + 0.002726 Diisotetradecanoylphosphatidylglycerol + 0.04589 Diisopentadecanoylphosphatidylglycerol + 0.07776 Dianteisopentadecanoylphosphatidylglycerol + 0.01074 Diisohexadecanoylphosphatidylglycerol + 0.01447 Diglucosyl-1,2 dipalmitoylglycerol + 0.003517 Diglucosyl-1,2 dimyristoylglycerol + 0.004989 Diglucosyl-1,2 distearoylglycerol + 0.0107 Diglucosyl-1,2 diisoheptadecanoylglycerol + 0.02515 Diglucosyl-1,2 dianteisoheptadecanoylglycerol + 0.001682 Diglucosyl-1,2 diisotetradecanoylglycerol + 0.02855 Diglucosyl-1,2 diisopentadecanoylglycerol + 0.04838 Diglucosyl-1,2 dianteisopentadecanoylglycerol + 0.006735 Diglucosyl-1,2 diisohexadecanoylglycerol + 0.01119 Monoglucosyl-1,2 dipalmitoylglycerol + 0.00276 Monoglucosyl-1,2 dimyristoylglycerol + 0.003807 Monoglucosyl-1,2 distearoylglycerol + 0.008216 Monoglucosyl-1,2 diisoheptadecanoylglycerol + 0.01931 Monoglucosyl-1,2 dianteisoheptadecanoylglycerol + 0.00132 Monoglucosyl-1,2 diisotetradecanoylglycerol + 0.02224 Monoglucosyl-1,2 diisopentadecanoylglycerol + 0.03768 Monoglucosyl-1,2 dianteisopentadecanoylglycerol + 0.005208 Monoglucosyl-1,2 diisohexadecanoylglycerol + 0.002845 Palmitoyllysylphophatidylglycerol + 0.0006934 Myristoyllysylphophatidylglycerol + 0.0009777 Stearoyllysylphophatidylglycerol + 0.0021 Isoheptadecanoyllysylphophatidylglycerol + 0.004935 Anteisoheptadecanoyllysylphophatidylglycerol + 0.0003316 Isotetradecanoyllysylphophatidylglycerol + 0.005621 Isopentadecanoyllysylphophatidylglycerol + 0.009523 Anteisopentadecanoyllysylphophatidylglycerol + 0.001324 Isohexadecanoyllysylphophatidylglycerol + 0.0005977 Palmitoylcardiolipin (B. subtilis) + 0.0001484 Myristoylcardiolipin (B. subtilis) + 0.0002022 Stearoylcardiolipin (B. subtilis) + 0.0004375 Isoheptadecanoylcardiolipin (B. subtilis) + 0.001028 Anteisoheptadecanoylcardiolipin (B. subtilis) + 0.001192 Isopentadecanoylcardiolipin (B. subtilis) + 0.002019 Anteisopentadecanoylcardiolipin (B. subtilis) + 0.0002781 Isohexadecanoylcardiolipin (B. subtilis) <=> Lipid composition of B. subtilis (rxn10201)
- UDP-glucose + Diglucosyl-1,2 dianteisopentadecanoylglycerol <=> UDP + H+ + Triglucosyl-1,2 dianteisopentadecanoylglycerol (rxn10251)
- 24 CDPglycerol + Diglucosyl-1,2 dianteisopentadecanoylglycerol <=> 24 CMP + 24 H+ + Anteisopentadecanoyllipoteichoic acid (n=24), linked, unsubstituted (rxn10296, EC 2.7.8.12)
- 0.0115188 Phosphatidylglycerol ditetradecanoyl + 0.0466491 Phosphatidylglycerol dihexadecanoyl + 0.0158583 Phosphatidylglycerol dioctadecanoyl + 0.0176025 Triglucosyl-1,2 dipalmitoylglycerol + 0.00423439 Triglucosyl-1,2 dimyristoylglycerol + 0.00612218 Triglucosyl-1,2 distearoylglycerol + 0.0130731 Triglucosyl-1,2 diisoheptadecanoylglycerol + 0.0307221 Triglucosyl-1,2 dianteisoheptadecanoylglycerol + 0.00202523 Triglucosyl-1,2 diisotetradecanoylglycerol + 0.0345623 Triglucosyl-1,2 diisopentadecanoylglycerol + 0.0585539 Triglucosyl-1,2 dianteisopentadecanoylglycerol + 0.00819188 Triglucosyl-1,2 diisohexadecanoylglycerol + 0.0342389 Diisoheptadecanoylphosphatidylglycerol + 0.0804838 Dianteisoheptadecanoylphosphatidylglycerol + 0.00550976 Diisotetradecanoylphosphatidylglycerol + 0.0927524 Diisopentadecanoylphosphatidylglycerol + 0.157168 Dianteisopentadecanoylphosphatidylglycerol + 0.0217076 Diisohexadecanoylphosphatidylglycerol + 0.0292466 Diglucosyl-1,2 dipalmitoylglycerol + 0.00710852 Diglucosyl-1,2 dimyristoylglycerol + 0.0100837 Diglucosyl-1,2 distearoylglycerol + 0.0216267 Diglucosyl-1,2 diisoheptadecanoylglycerol + 0.0508329 Diglucosyl-1,2 dianteisoheptadecanoylglycerol + 0.00339964 Diglucosyl-1,2 diisotetradecanoylglycerol + 0.057705 Diglucosyl-1,2 diisopentadecanoylglycerol + 0.0977851 Diglucosyl-1,2 dianteisopentadecanoylglycerol + 0.0136127 Diglucosyl-1,2 diisohexadecanoylglycerol + 0.0226171 Monoglucosyl-1,2 dipalmitoylglycerol + 0.00557848 Monoglucosyl-1,2 dimyristoylglycerol + 0.00769467 Monoglucosyl-1,2 distearoylglycerol + 0.0166061 Monoglucosyl-1,2 diisoheptadecanoylglycerol + 0.0390292 Monoglucosyl-1,2 dianteisoheptadecanoylglycerol + 0.00266797 Monoglucosyl-1,2 diisotetradecanoylglycerol + 0.0449513 Monoglucosyl-1,2 diisopentadecanoylglycerol + 0.0761584 Monoglucosyl-1,2 dianteisopentadecanoylglycerol + 0.0105264 Monoglucosyl-1,2 diisohexadecanoylglycerol + 0.00575028 Palmitoyllysylphophatidylglycerol + 0.00140149 Myristoyllysylphophatidylglycerol + 0.00197612 Stearoyllysylphophatidylglycerol + 0.0042445 Isoheptadecanoyllysylphophatidylglycerol + 0.00997457 Anteisoheptadecanoyllysylphophatidylglycerol + 0.000670226 Isotetradecanoyllysylphophatidylglycerol + 0.0113611 Isopentadecanoyllysylphophatidylglycerol + 0.0192478 Anteisopentadecanoyllysylphophatidylglycerol + 0.00267606 Isohexadecanoyllysylphophatidylglycerol + 0.00120806 Palmitoylcardiolipin (B. subtilis) + 0.000299945 Myristoylcardiolipin (B. subtilis) + 0.000408685 Stearoylcardiolipin (B. subtilis) + 0.00088427 Isoheptadecanoylcardiolipin (B. subtilis) + 0.00207778 Anteisoheptadecanoylcardiolipin (B. subtilis) + 0.00240926 Isopentadecanoylcardiolipin (B. subtilis) + 0.00408078 Anteisopentadecanoylcardiolipin (B. subtilis) + 0.000562093 Isohexadecanoylcardiolipin (B. subtilis) <=> Lipid composition of B. subtilis (rxn13568)